Drug: Dried yeast (JP18)
KEGG drug D04380
Also called: Yeast, dried; Ebios (TN)

## Efficacy
* Supplement (nutrient)

## Classification
* Therapeutic category of drugs in Japan > 2  Agents affecting individual organs > 23  Digestive organ agents > 233  Stomachics and digestives > 2332  Yeast agents
* Classification of Japanese OTC drugs > Agents for digestive organs > 11 Stomachics
* Classification of Japanese OTC drugs > Nourishing tonics and health supplements > 46 Crude drugs
* Risk category of Japanese OTC drugs > Third-class OTC drugs > Inorganic and organic chemicals > Dried yeast
* Drugs listed in the Japanese Pharmacopoeia > Chemicals

## Comment
* Therapeutic category: 2332
* Product: D04380<JP>

## Cross-references
* CAS: 68876-77-7
* PubChem: 17398081
* » Japanese version   » Back
